16alpha-hydroxysteroid dehydrogenase
Rhea reaction RHEA:19861

Enzyme classification: EC 1.1.1.147, 16alpha-hydroxysteroid dehydrogenase
Equation: a 16alpha-hydroxysteroid + NAD(+) = a 16-oxosteroid + NADH + H(+)
Left side:
- a 16alpha-hydroxysteroid [16α-hydroxy steroid]: CHEBI:16799; formula C19H31OR, charge 0; SMILES *C1[C@H](O)CC2C3CCC4CCCCC4(C)C3CCC21C
- NAD(+) [NAD(1−)]: CHEBI:57540; formula C21H26N7O14P2, charge -1; SMILES NC(=O)c1ccc[n+]([C@@H]2O[C@H](COP(=O)([O-])OP(=O)([O-])OC[C@H]3O[C@@H](n4cnc5c(N)ncnc54)[C@H](O)[C@@H]3O)[C@@H](O)[C@H]2O)c1
Right side:
- a 16-oxosteroid [16-oxo steroid]: CHEBI:47786; formula C19H29OR, charge 0; SMILES *C1C(=O)CC2C3CCC4CCCCC4(C)C3CCC12C
- NADH [NADH(2−)]: CHEBI:57945; formula C21H27N7O14P2, charge -2; SMILES NC(=O)C1=CN([C@@H]2O[C@H](COP(=O)([O-])OP(=O)([O-])OC[C@H]3O[C@@H](n4cnc5c(N)ncnc54)[C@H](O)[C@@H]3O)[C@@H](O)[C@H]2O)C=CC1
- H(+) [hydron]: CHEBI:15378; formula H, charge 1; SMILES [H+]
Reaction SMILES (left to right): *C1[C@H](O)CC2C3CCC4CCCCC4(C)C3CCC21C.NC(=O)C1=CC=C[N+]([C@@H]2O[C@H](COP(=O)([O-])OP(=O)([O-])OC[C@H]3O[C@@H](N4C=NC5=C4N=CN=C5N)[C@H](O)[C@@H]3O)[C@@H](O)[C@H]2O)=C1>>*C1C(=O)CC2C3CCC4CCCCC4(C)C3CCC12C.NC(=O)C1=CN([C@@H]2O[C@H](COP(=O)([O-])OP(=O)([O-])OC[C@H]3O[C@@H](N4C=NC5=C4N=CN=C5N)[C@H](O)[C@@H]3O)[C@@H](O)[C@H]2O)C=CC1.[H+]
Status: approved, chemically balanced.
Cross-references: MetaCyc 1.1.1.147-RXN; KEGG R03226

Literature: PMID:4380686
